Organism: Mus musculus

Ligands in cell-cell communication lists:
- Sparc (SPARC): listed by OmniPath ligrecextra; inhibition

Receptor: Pdgfd
Protein name: Platelet-derived growth factor D